# ATPase ASNA1 (gene ASNA1, UniProt O43681, HMDBP10655, locus 19q13.3); also called Arsenical pump-driving ATPase, Arsenite-stimulated ATPase, Transmembrane domain recognition complex 40 kDa ATPase subunit, hARSA-I, hASNA-I

Organism: Homo sapiens
Type: enzyme
EC: 3.6.4.-
Location: Nucleus; Cytoplasm; nucleolus; Endoplasmic reticulum
General function: Involved in ATP binding
Specific function: ATPase required for the post-translational delivery of tail-anchored (TA) proteins to the endoplasmic reticulum. Recognizes and selectively binds the transmembrane domain of TA proteins in the cytosol. This complex then targets to the endoplasmic reticulum by membrane-bound receptors, where the tail- anchored protein is released for insertion. This process is regulated by ATP binding and hydrolysis. ATP binding drives the homodimer towards the closed dimer state, facilitating recognition of newly synthesized TA membrane proteins. ATP hydolysis is required for insertion. Subsequently, the homodimer reverts towards the open dimer state, lowering its affinity for the membrane-bound receptor, and returning it to the cytosol to initiate a new round of targeting. May be involved in insulin signaling

## Associated metabolites
Arsenite; Arsenic

## Gene Ontology
Function: binding; nucleoside binding; purine nucleoside binding; adenyl nucleotide binding; adenyl ribonucleotide binding; atp binding
Process: cellular cation homeostasis; cellular ion homeostasis; ion homeostasis; cellular metal ion homeostasis; chemical homeostasis; homeostatic process; regulation of biological quality; biological regulation

## References
PMID 14702039, PMID 15489334, PMID 19413330, PMID 15057824, PMID 8884272, PMID 9712828, PMID 9736449, PMID 9774623, PMID 17382883, PMID 18477612